A compound

## Properties
  Formula: C18H22O6
  Exact mass: 334.1416
  Mol weight: 334.36

## Reactions
  this compound + Hydrogen peroxide <=> Veratraldehyde + o-Methoxyphenol + Glycolaldehyde + H2O (R11501, EC 1.11.1.14)

Name of this compound: 1-(3,4-Dimethoxyphenyl)-2-(2-methoxyphenoxy)propane-1,3-diol
KEGG compound C21419

## Cross-references
  CAS: 10535-17-8
  PubChem: 328082962
